MNXR157532: reaction in the MetaNetX namespace

Reaction: Glutaconyl-CoA (MNXM1092997) + FADH2 (MNXM1105762) = Glutaryl-CoA (MNXM1092999) + FAD (MNXM1364149)
Not balanced or not checked.
Compounds:
- Glutaconyl-CoA (MNXM1092997; biggM:gccoa)
- FADH2 (MNXM1105762; chebi:58307), C27H33N9O15P2, charge -2, SMILES CC1=CC2=C(C=C1C)N(C[C@H](O)[C@H](O)[C@H](O)COP(=O)([O-])OP(=O)([O-])OC[C@H]1O[C@@H](N3C=NC4=C3N=CN=C4N)[C@H](O)[C@@H]1O)C1=C(N2)C(=O)NC(=O)N1
- Glutaryl-CoA (MNXM1092999; biggM:gcoa)
- FAD (MNXM1364149; chebi:57692), C27H33N9O15P2, charge 0, SMILES CC1=CC2=C(C=C1C)N(C[C@H](O)[C@H](O)[C@H](O)COP(=O)(O)OP(=O)(O)OC[C@H]1O[C@@H](N3C=NC4=C3N=CN=C4N)[C@H](O)[C@@H]1O)C1=NC(=O)NC(=O)C1=N2

The same reaction in each source database:
- BiGG GCOADH: Flavin adenine dinucleotide reduced + Glutaconyl-CoA = Flavin adenine dinucleotide oxidized + Glutaryl-CoA
